Pathway: tricarboxylic acid cycle
Organism: Staphylococcus aureus (strain JH1)

Class: Carbohydrate metabolism

Sub-pathway: succinate from succinyl-CoA (ligase route)
Step 1 of 1: Succinate--CoA ligase [ADP-forming] subunit beta, gene sucC (SaurJH1_1329), UniProt A6U164, EC 6.2.1.5
  succinyl-CoA + ADP + phosphate => succinate + ATP + CoA [RHEA:17661]
  succinyl-CoA + GDP + phosphate => GTP + succinate + CoA [RHEA:22120]
  Cofactors: Mg(2+)
  Evidence for the pathway: by sequence model
